Left side:
- (25R)-cholest-5-en-3beta,7alpha,26-triol [(25R)-7α,26-dihydroxycholesterol]: CHEBI:76592; formula C27H46O3, charge 0; SMILES C[C@@H](CO)CCC[C@@H](C)[C@H]1CC[C@H]2[C@@H]3[C@H](O)C=C4C[C@@H](O)CC[C@]4(C)[C@H]3CC[C@]12C
- NAD(+) [NAD(1−)]: CHEBI:57540; formula C21H26N7O14P2, charge -1; SMILES NC(=O)c1ccc[n+]([C@@H]2O[C@H](COP(=O)([O-])OP(=O)([O-])OC[C@H]3O[C@@H](n4cnc5c(N)ncnc54)[C@H](O)[C@@H]3O)[C@@H](O)[C@H]2O)c1
Right side:
- (25R)-7alpha,26-dihydroxycholest-4-en-3-one [(25R)-7α,26-dihydroxycholest-4-en-3-one]: CHEBI:87476; formula C27H44O3, charge 0; SMILES C[C@@H](CO)CCC[C@@H](C)[C@H]1CC[C@H]2[C@@H]3[C@H](O)CC4=CC(=O)CC[C@]4(C)[C@H]3CC[C@]12C
- NADH [NADH(2−)]: CHEBI:57945; formula C21H27N7O14P2, charge -2; SMILES NC(=O)C1=CN([C@@H]2O[C@H](COP(=O)([O-])OP(=O)([O-])OC[C@H]3O[C@@H](n4cnc5c(N)ncnc54)[C@H](O)[C@@H]3O)[C@@H](O)[C@H]2O)C=CC1
- H(+) [hydron]: CHEBI:15378; formula H, charge 1; SMILES [H+]
Reaction SMILES (left to right): [H][C@]12CC[C@@]3(C)[C@@]([H])(CC[C@]3([H])[C@H](C)CCC[C@@H](C)CO)[C@]1([H])[C@H](O)/C=C1/C[C@@H](O)CC[C@@]12C.NC(=O)C1=CC=C[N+]([C@@H]2O[C@H](COP(=O)([O-])OP(=O)([O-])OC[C@H]3O[C@@H](N4C=NC5=C4N=CN=C5N)[C@H](O)[C@@H]3O)[C@@H](O)[C@H]2O)=C1>>[H][C@]12CC[C@@]3(C)[C@@]([H])(CC[C@]3([H])[C@H](C)CCC[C@@H](C)CO)[C@]1([H])[C@H](O)CC1=CC(=O)CC[C@@]12C.NC(=O)C1=CN([C@@H]2O[C@H](COP(=O)([O-])OP(=O)([O-])OC[C@H]3O[C@@H](N4C=NC5=C4N=CN=C5N)[C@H](O)[C@@H]3O)[C@@H](O)[C@H]2O)C=CC1.[H+]
Status: approved, chemically balanced.

Enzymes curated in Swiss-Prot (3 proteins, 3 organisms):
- Homo sapiens (Human): HSD3B7, 3 beta-hydroxysteroid dehydrogenase type 7 (Q9H2F3; physiological direction left-to-right; experimental; PMID:11067870)
- Mus musculus (Mouse): Hsd3b7, 3 beta-hydroxysteroid dehydrogenase type 7 (Q9EQC1; physiological direction left-to-right; experimental; PMID:11067870)
- Rattus norvegicus (Rat): Hsd3b7, 3 beta-hydroxysteroid dehydrogenase type 7 (O35048; physiological direction left-to-right; by similarity)

Literature: PMID:11067870

These participants make up RHEA:47180: (25R)-cholest-5-en-3beta,7alpha,26-triol + NAD(+) = (25R)-7alpha,26-dihydroxycholest-4-en-3-one + NADH + H(+)
